EC 3.2.1.26: beta-fructofuranosidase

Other names: beta-fructosidase; invertase; saccharase
Class: Hydrolases (EC 3.-.-.-) > Glycosylases (EC 3.2.-.-) > Glycosidases, i.e. enzymes hydrolyzing O- and S-glycosyl compounds (EC 3.2.1.-)
Reaction catalysed:
- Hydrolysis of terminal non-reducing beta-D-fructofuranoside residues in beta-D-fructofuranosides
Comments:
- The enzyme, found in bacteria, plants, and fungi, was discovered in yeast as an enzyme that hydrolyzes sucrose.
- It was originally called invertase due to the fact that when sucrose is hydrolyzed, the optical rotation reverts from dextrorotatory to levorotatory.
- The enzyme recognizes and hydrolyzes the beta-fructofuranoside side of the sucrose molecule and has low specificity regarding the other end of the molecule (a different enzyme, EC 3.2.1.48, recognizes and hydrolyzes the glucoside group on the opposite side of sucrose).
- Some, but not all, enzymes can act on short fructooligosaccharides such as 1-kestotrisoe, 1,1-kestotetraose, raffinose and stachiose.
- The enzyme also catalyzes fructotransferase reactions.
Pathways recorded on its proteins:
- Glycan biosynthesis; sucrose metabolism (24)

Swiss-Prot proteins (75 in 36 organisms):
- Arabidopsis thaliana (Mouse-ear cress): CINV1 (Q9LQF2), CINV2 (Q67XD9), CWINV1 (Q43866), CWINV2 (Q1PEF8), CWINV4 (Q8W413), CWINV5 (Q9LIB9), BFRUCT3 (Q43348), BFRUCT4 (Q39041), INVA (Q9FXA8), INVB (Q9SW48), INVC (B9DFA8), INVD (F4I2X9), INVE (Q9FK88), INVF (Q9C560), INVH (Q84JL5)
- Bacillus subtilis (strain 168): sacA (P07819)
- Capsicum annuum (Capsicum pepper): P93761
- Daucus carota (Wild carrot): INV1 (P26792), INV2 (Q39692), INV3 (Q39693), INV*DC4 (P80065)
- Debaryomyces hansenii (strain ATCC 36239 / CBS 767 / BCRC 21394 / JCM 1990 / NBRC 0083 / IGC 2968) (Yeast) (Torulaspora hansenii): INV (Q6BJW6)
- Escherichia coli: cscA (P40714), rafD (P16553)
- Fusobacterium mortiferum: Q09122
- Klebsiella pneumoniae: scrB (P27217)
- Kluyveromyces lactis (strain ATCC 8585 / CBS 2359 / DSM 70799 / NBRC 1267 / NRRL Y-1140 / WM37) (Yeast) (Candida sphaerica): INV1 (Q9Y746)
- Lactococcus lactis subsp. lactis (Streptococcus lactis): scrB (Q04937)
- Oryza sativa subsp. indica (Rice): CIN1 (A2X5P7), CIN2 (Q01IS7), CIN3 (Q01IS8), CIN7 (A2YZ01)
- Oryza sativa subsp. japonica (Rice): CINV1 (Q69T31), CIN1 (Q0E0P0), CIN2 (Q0JDC5), CIN3 (Q0JDC6), CIN4 (Q5JJV0), CIN5 (Q56UD1), CIN6 (Q56UD0), CIN7 (Q0J360), NIN1 (Q10MC0), NIN3 (Q6H6N5)
- Pediococcus pentosaceus: scrB (P43471)
- Phaseolus vulgaris (Kidney bean) (French bean): O24509
- Pisum sativum (Garden pea) (Lathyrus oleraceus): BFRUCT1 (Q43089)
- Psychromonas ingrahamii (strain DSM 17664 / CCUG 51855 / 37): Ping_0974 (A1STJ9)
- Rosa hybrid cultivar: H2DF87, H2DF88
- Saccharomyces cerevisiae (Baker's yeast): SUC1 (P10594), SUC3 (P10595), SUC4 (P10596), SUC5 (P10597), SUC7 (P07635)
- Saccharomyces cerevisiae (strain ATCC 204508 / S288c) (Baker's yeast): SUC2 (P00724)
- Salmonella typhimurium: scrB (P37075)
- Schizosaccharomyces pombe (strain 972 / ATCC 24843) (Fission yeast): inv1 (O59852), SPAC8E11.01c (O42878)
- Schwanniomyces occidentalis (Yeast) (Debaryomyces occidentalis): INV (P24133)
- Solanum lycopersicum (Tomato) (Lycopersicon esculentum): TIV1 (P29000)
- Staphylococcus xylosus: scrB (Q05936)
- Streptococcus mutans serotype c (strain ATCC 700610 / UA159): scrB (P13522)
- Thermotoga maritima (strain ATCC 43589 / DSM 3109 / JCM 10099 / NBRC 100826 / MSB8): bfrA (O33833)
- Vibrio alginolyticus: scrB (P13394)
- Vibrio cholerae: Q56660
- Vibrio cholerae serotype O1 (strain ATCC 39315 / El Tor Inaba N16961): VC_A0655 (Q9KLT6)
- Vibrio cholerae serotype O1 (strain ATCC 39541 / Classical Ogawa 395 / O395): cscA (A5EZZ8)
- Vicia faba (Broad bean) (Faba vulgaris): VCINV (Q43857)
- Vigna radiata var. radiata (Mung bean) (Phaseolus aureus): INVA (P29001)
- Wickerhamomyces anomalus (Yeast) (Hansenula anomala): INV1 (P40912)
- Zea mays (Maize): IVR1 (P49175), P49174
- Zymomonas mobilis subsp. mobilis (strain ATCC 10988 / DSM 424 / LMG 404 / NCIMB 8938 / NRRL B-806 / ZM1): sacC (F8DT27), sacA (F8DVG5)
- Zymomonas mobilis subsp. mobilis (strain ATCC 31821 / ZM4 / CP4): sacC (P0DJA4), sacA (P0DJA7)
